A KEGG ortholog group

Functional classification
- KEGG Orthology (KO) > Brite Hierarchies > Protein families: signaling and cellular processes > Lectins
- Lectins > C-Type lectins > Others

Name of this ortholog: C-type lectin domain family 11 member A
KEGG ortholog K17521
Symbol: CLEC11A

Genes in model organisms
- Homo sapiens (human): CLEC11A
- Mus musculus (house mouse): Clec11a
- Rattus norvegicus (rat): Clec11a
- Danio rerio (zebrafish): clec11a

References
- Bannwarth S et al. Molecular cloning of a new secreted sulfated mucin-like protein with a C-type lectin domain that is expressed in lymphoblastic cells. J Biol Chem 273:1911-6 (1998) PMID:9442024
- Yue R et al. Clec11a/osteolectin is an osteogenic growth factor that promotes the maintenance of the adult skeleton. Elife 5:e18782 (2016) doi:10.7554/eLife.18782
